Reaction: 3'-Phosphoadenylyl sulfate + Quercetin 3-sulfate <-> Adenosine 3',5'-bisphosphate + Quercetin 3,3'-bissulfate (SABIO-RK)